Reaction catalysed:
- D-erythro-1-(imidazol-4-yl)glycerol 3-phosphate = 3-(imidazol-4-yl)-2-oxopropyl phosphate + H2O
Rhea reactions: D-erythro-1-(imidazol-4-yl)glycerol 3-phosphate = 3-(imidazol-4-yl)-2-oxopropyl phosphate + H2O (RHEA:11040)
Cofactors recorded on its proteins: Mg(2+) (64), Zn(2+) (46), Mn(2+) (10)
Pathways recorded on its proteins:
- Amino-acid biosynthesis; L-histidine biosynthesis; L-histidine from 5-phospho-alpha-D-ribose 1-diphosphate (622)

Swiss-Prot proteins (558 in 555 organisms):
- Acetivibrio thermocellus (strain ATCC 27405 / DSM 1237 / JCM 9322 / NBRC 103400 / NCIMB 10682 / NRRL B-4536 / VPI 7372) (Clostridium thermocellum): hisB (A3DJF3)
- Acidiphilium cryptum (strain JF-5): hisB (A5FYE1)
- Acidithiobacillus ferrooxidans (strain ATCC 23270 / DSM 14882 / CIP 104768 / NCIMB 8455) (Ferrobacillus ferrooxidans (strain ATCC 23270)): hisB (B7JA16)
- Acidithiobacillus ferrooxidans (strain ATCC 53993 / BNL-5-31) (Leptospirillum ferrooxidans (ATCC 53993)): hisB (B5EQE9)
- Acidothermus cellulolyticus (strain ATCC 43068 / DSM 8971 / 11B): hisB (A0LTS3)
- Acidovorax ebreus (strain TPSY) (Diaphorobacter sp. (strain TPSY)): hisB (B9MDV5)
- Acidovorax sp. (strain JS42): hisB (A1W432)
- Acinetobacter baumannii (strain AYE): hisB (B0V8S1)
- Acinetobacter baumannii (strain SDF): hisB (B0VPC2)
- Acinetobacter baylyi (strain ATCC 33305 / BD413 / ADP1): hisB (Q6F7A8)
- Actinobacillus pleuropneumoniae serotype 3 (strain JL03): hisB (B0BU51)
- Actinobacillus pleuropneumoniae serotype 5b (strain L20): hisB (A3N3W1)
- Actinobacillus pleuropneumoniae serotype 7 (strain AP76): hisB (B3GZG9)
- Actinobacillus succinogenes (strain ATCC 55618 / DSM 22257 / CCUG 43843 / 130Z): hisB (A6VM11)
- Afipia carboxidovorans (strain ATCC 49405 / DSM 1227 / KCTC 32145 / OM5) (Oligotropha carboxidovorans): hisB (B6JAL6)
- Agrobacterium fabrum (strain C58 / ATCC 33970) (Agrobacterium tumefaciens (strain C58)): hisB (Q8UJ89)
- Akkermansia muciniphila (strain ATCC BAA-835 / DSM 22959 / JCM 33894 / BCRC 81048 / CCUG 64013 / CIP 107961 / Muc): hisB (B2UL23)
- Albidiferax ferrireducens (strain ATCC BAA-621 / DSM 15236 / T118) (Rhodoferax ferrireducens): hisB (Q21U94)
- Alcanivorax borkumensis (strain ATCC 700651 / DSM 11573 / NCIMB 13689 / SK2): hisB (Q0VM69)
- Aliarcobacter butzleri (strain RM4018) (Arcobacter butzleri): hisB (A8ETG3)
- Alkalilimnicola ehrlichii (strain ATCC BAA-1101 / DSM 17681 / MLHE-1): hisB (Q0A5D0)
- Alkaliphilus metalliredigens (strain QYMF): hisB (A6TKT3)
- Aminomonas aminovorus: hisB (Q8KY27)
- Anaeromyxobacter dehalogenans (strain 2CP-C): hisB (Q2INV5)
- Anaeromyxobacter dehalogenans (strain ATCC BAA-258 / DSM 21875 / 2CP-1): hisB (B8JDL0)
- Anaeromyxobacter sp. (strain Fw109-5): hisB (A7H8C1)
- Anaeromyxobacter sp. (strain K): hisB (B4UDJ7)
- Aquifex aeolicus (strain VF5): hisB (O66455)
- Arabidopsis thaliana (Mouse-ear cress): HISN5A (P34047), HISN5B (O23346)
- Archaeoglobus fulgidus (strain ATCC 49558 / DSM 4304 / JCM 9628 / NBRC 100126 / VC-16): hisB (O29277)
- Aromatoleum aromaticum (strain DSM 19018 / LMG 30748 / EbN1) (Azoarcus sp. (strain EbN1)): hisB (Q5P792)
- Arthrobacter sp. (strain FB24): hisB (A0JUZ5)
- Azoarcus olearius: hisB (A1KAV7)
- Azorhizobium caulinodans (strain ATCC 43989 / DSM 5975 / JCM 20966 / LMG 6465 / NBRC 14845 / NCIMB 13405 / ORS 571): hisB (A8HYU9)
- Azospirillum brasilense: hisB (P18787)
- Azotobacter vinelandii (strain DJ / ATCC BAA-1303): hisB (C1DJC9)
- Bacillus anthracis: hisB (Q81T61)
- Bacillus anthracis (strain A0248): hisB (C3P503)
- Bacillus anthracis (strain CDC 684 / NRRL 3495): hisB (C3L9Q0)
- Bacillus cereus (strain 03BB102): hisB (C1EMQ4)
- Bacillus cereus (strain AH187): hisB (B7HKD1)
- Bacillus cereus (strain AH820): hisB (B7JFZ2)
- Bacillus cereus (strain ATCC 10987 / NRS 248): hisB (P61658)
- Bacillus cereus (strain ATCC 14579 / DSM 31 / CCUG 7414 / JCM 2152 / NBRC 15305 / NCIMB 9373 / NCTC 2599 / NRRL B-3711): hisB (Q81G05)
- Bacillus cereus (strain B4264): hisB (B7HHG2)
- Bacillus cereus (strain G9842): hisB (B7INA0)
- Bacillus cereus (strain Q1): hisB (B9IUZ7)
- Bacillus cereus (strain ZK / E33L): hisB (Q63DX1)
- Bacillus cytotoxicus (strain DSM 22905 / CIP 110041 / 391-98 / NVH 391-98): hisB (A7GMU7)
- Bacillus licheniformis (strain ATCC 14580 / DSM 13 / JCM 2505 / CCUG 7422 / NBRC 12200 / NCIMB 9375 / NCTC 10341 / NRRL NRS-1264 / Gibson 46): hisB (Q65EG0)
- Bacillus mycoides (strain KBAB4) (Bacillus weihenstephanensis): hisB (A9VLH4)
- Bacillus pumilus (strain SAFR-032): hisB (A8FHR2)
- Bacillus subtilis (strain 168): hisB (O34683)
- Bacillus thuringiensis (strain Al Hakam): hisB (A0RBL9)
- Bacillus thuringiensis subsp. konkukian (strain 97-27): hisB (Q6HLE6)
- Bacillus velezensis (strain DSM 23117 / BGSC 10A6 / LMG 26770 / FZB42) (Bacillus amyloliquefaciens subsp. plantarum): hisB (A7Z965)
- Bacteroides fragilis (strain ATCC 25285 / DSM 2151 / CCUG 4856 / JCM 11019 / LMG 10263 / NCTC 9343 / Onslow / VPI 2553 / EN-2): hisB (Q5LB00)
- Bacteroides fragilis (strain YCH46): hisB (Q64RE9)
- Bacteroides thetaiotaomicron (strain ATCC 29148 / DSM 2079 / JCM 5827 / CCUG 10774 / NCTC 10582 / VPI-5482 / E50): hisB (Q8ABA7)
- Baumannia cicadellinicola subsp. Homalodisca coagulata: hisB (Q1LT69)
- Beijerinckia indica subsp. indica (strain ATCC 9039 / DSM 1715 / NCIMB 8712): hisB (B2ICL6)
- Bifidobacterium adolescentis (strain ATCC 15703 / DSM 20083 / NCTC 11814 / E194a): hisB (A1A2H5)
- Bifidobacterium animalis subsp. lactis (strain AD011): hisB (B8DSW4)
- Bifidobacterium longum (strain DJO10A): hisB (B3DQA1)
- Bifidobacterium longum (strain NCC 2705): hisB (Q8G4S7)
- Bifidobacterium longum subsp. infantis (strain ATCC 15697 / DSM 20088 / JCM 1222 / NCTC 11817 / S12): hisB (B7GQ48)
- Blochmanniella floridana: hisB (Q7VQW8)
- Bordetella avium (strain 197N): hisB (Q2KTT4)
- Bordetella bronchiseptica (strain ATCC BAA-588 / NCTC 13252 / RB50) (Alcaligenes bronchisepticus): hisB (Q7WDY2)
- Bordetella parapertussis (strain 12822 / ATCC BAA-587 / NCTC 13253): hisB (Q7W2Y2)
- Bordetella pertussis (strain Tohama I / ATCC BAA-589 / NCTC 13251): hisB (Q7VSY9)
- Bordetella petrii (strain ATCC BAA-461 / DSM 12804 / CCUG 43448 / CIP 107267 / Se-1111R): hisB (A9HWC8)
- Bradyrhizobium diazoefficiens (strain JCM 10833 / BCRC 13528 / IAM 13628 / NBRC 14792 / USDA 110): hisB (Q89WM8)
- Bradyrhizobium sp. (strain BTAi1 / ATCC BAA-1182): hisB (A5E8F1)
- Bradyrhizobium sp. (strain ORS 278): hisB (A4YJV1)
- Brucella abortus (strain 2308): hisB (Q2YQZ2)
- Brucella abortus (strain S19): hisB (B2S980)
- Brucella abortus biovar 1 (strain 9-941): hisB (Q57AH7)
- Brucella anthropi (strain ATCC 49188 / DSM 6882 / CCUG 24695 / JCM 21032 / LMG 3331 / NBRC 15819 / NCTC 12168 / Alc 37) (Ochrobactrum anthropi): hisB (A6WX56)
- Brucella canis (strain ATCC 23365 / NCTC 10854 / RM-666): hisB (A9M9R5)
- Brucella melitensis biotype 1 (strain ATCC 23456 / CCUG 17765 / NCTC 10094 / 16M): hisB (P64366)
- Brucella melitensis biotype 2 (strain ATCC 23457): hisB (C0RFW9)
- Brucella ovis (strain ATCC 25840 / 63/290 / NCTC 10512): hisB (A5VT39)
- Brucella suis (strain ATCC 23445 / NCTC 10510): hisB (B0CJI2)
- Brucella suis biovar 1 (strain 1330): hisB (P64367)
- Buchnera aphidicola subsp. Acyrthosiphon pisum (strain 5A): hisB (B8D8Q4)
- Buchnera aphidicola subsp. Acyrthosiphon pisum (strain APS) (Acyrthosiphon pisum symbiotic bacterium): hisB (P57203)
- Buchnera aphidicola subsp. Acyrthosiphon pisum (strain Tuc7): hisB (B8D708)
- Buchnera aphidicola subsp. Baizongia pistaciae (strain Bp): hisB (P59454)
- Buchnera aphidicola subsp. Schizaphis graminum (strain Sg): hisB (Q9ZHE4)
- Burkholderia ambifaria (strain ATCC BAA-244 / DSM 16087 / CCUG 44356 / LMG 19182 / AMMD) (Burkholderia cepacia (strain AMMD)): hisB (Q0BIW8)
- Burkholderia ambifaria (strain MC40-6): hisB (B1YRV7)
- Burkholderia cenocepacia (strain ATCC BAA-245 / DSM 16553 / LMG 16656 / NCTC 13227 / J2315 / CF5610) (Burkholderia cepacia (strain J2315)): hisB (B4E637)
- Burkholderia cenocepacia (strain HI2424): hisB (A0K3V4)
- Burkholderia lata (strain ATCC 17760 / DSM 23089 / LMG 22485 / NCIMB 9086 / R18194 / 383): hisB (Q39K89)
- Burkholderia mallei (strain ATCC 23344): hisB (Q62GE1)
- Burkholderia mallei (strain NCTC 10229): hisB (A2S750)
- Burkholderia mallei (strain NCTC 10247): hisB (A3MPU8)
- Burkholderia mallei (strain SAVP1): hisB (A1V8H1)
- Burkholderia multivorans (strain ATCC 17616 / 249): hisB (Q845V1)
- Burkholderia orbicola (strain AU 1054): hisB (Q1BS27)
- Burkholderia orbicola (strain MC0-3): hisB (B1JUA1)
- Burkholderia pseudomallei (strain 1106a): hisB (A3P031)
- Burkholderia pseudomallei (strain 1710b): hisB (Q3JMZ8)
- Burkholderia pseudomallei (strain 668): hisB (A3NE97)
- Burkholderia pseudomallei (strain K96243): hisB (Q63Q88)
- Burkholderia thailandensis (strain ATCC 700388 / DSM 13276 / CCUG 48851 / CIP 106301 / E264): hisB (Q2SUA4)
- Burkholderia vietnamiensis (strain G4 / LMG 22486) (Burkholderia cepacia (strain R1808)): hisB (A4JAW5)
- Caldanaerobacter subterraneus subsp. tengcongensis (strain DSM 15242 / JCM 11007 / NBRC 100824 / MB4) (Thermoanaerobacter tengcongensis): hisB (P58877)
- Caldicellulosiruptor bescii (strain ATCC BAA-1888 / DSM 6725 / KCTC 15123 / Z-1320) (Anaerocellum thermophilum): hisB (B9MJR6)
- Caldicellulosiruptor saccharolyticus (strain ATCC 43494 / DSM 8903 / Tp8T 6331): hisB (A4XL23)
- Caldivirga maquilingensis (strain ATCC 700844 / DSM 13496 / JCM 10307 / IC-167): hisB (A8M909)
- Campylobacter concisus (strain 13826): hisB (A7ZEG5)
- Campylobacter curvus (strain 525.92): hisB (A7GXG2)
- Campylobacter fetus subsp. fetus (strain 82-40): hisB (A0RQ64)
- Campylobacter hominis (strain ATCC BAA-381 / DSM 21671 / CCUG 45161 / LMG 19568 / NCTC 13146 / CH001A): hisB (A7I064)
- Campylobacter jejuni (strain RM1221): hisB (Q5HSJ2)
- Campylobacter jejuni subsp. doylei (strain ATCC BAA-1458 / RM4099 / 269.97): hisB (A7H5U9)
- Campylobacter jejuni subsp. jejuni serotype O:2 (strain ATCC 700819 / NCTC 11168): hisB (Q9PM76)
- Campylobacter jejuni subsp. jejuni serotype O:23/36 (strain 81-176): hisB (A1W1K1)
- Campylobacter jejuni subsp. jejuni serotype O:6 (strain 81116 / NCTC 11828): hisB (A8FNR1)
- Candida albicans (Yeast): HIS3 (P56090)
- Candida glabrata (strain ATCC 2001 / BCRC 20586 / JCM 3761 / NBRC 0622 / NRRL Y-65 / CBS 138) (Yeast) (Nakaseomyces glabratus): HIS3 (Q12578)
- Carboxydothermus hydrogenoformans (strain ATCC BAA-161 / DSM 6008 / Z-2901): hisB (Q3AD51)
- Caulobacter sp. (strain K31): hisB (B0T7A1)
- Caulobacter vibrioides (strain ATCC 19089 / CIP 103742 / CB 15) (Caulobacter crescentus): hisB (Q9A232)
- Caulobacter vibrioides (strain NA1000 / CB15N) (Caulobacter crescentus): hisB (B8GW12)
- Cellvibrio japonicus (strain Ueda107) (Pseudomonas fluorescens subsp. cellulosa): hisB (B3PGA1)
- Cenarchaeum symbiosum (strain A): hisB (A0RZ75)
- Cereibacter sphaeroides (strain ATCC 17023 / DSM 158 / JCM 6121 / CCUG 31486 / LMG 2827 / NBRC 12203 / NCIMB 8253 / ATH 2.4.1.) (Rhodobacter sphaeroides): hisB (O33564)
- Cereibacter sphaeroides (strain ATCC 17025 / ATH 2.4.3) (Rhodobacter sphaeroides): hisB (A4WUS5)
- Cereibacter sphaeroides (strain ATCC 17029 / ATH 2.4.9) (Rhodobacter sphaeroides): hisB (A3PI66)
- Cereibacter sphaeroides (strain KD131 / KCTC 12085) (Rhodobacter sphaeroides): hisB (B9KPD2)
- Chelativorans sp. (strain BNC1): hisB (Q11CL1)
- Chlorobaculum parvum (strain DSM 263 / NCIMB 8327) (Chlorobium vibrioforme subsp. thiosulfatophilum): hisB (B3QMG8)
- Chlorobaculum tepidum (strain ATCC 49652 / DSM 12025 / NBRC 103806 / TLS) (Chlorobium tepidum): hisB (Q8KEF4)
- Chlorobium chlorochromatii (strain CaD3): hisB (Q3AQD7)
- Chlorobium limicola (strain DSM 245 / NBRC 103803 / 6330): hisB (B3EDX3)
- Chlorobium luteolum (strain DSM 273 / BCRC 81028 / 2530) (Pelodictyon luteolum): hisB (Q3B4Y6)
- Chlorobium phaeobacteroides (strain BS1): hisB (B3EKC2)
- Chlorobium phaeobacteroides (strain DSM 266 / SMG 266 / 2430): hisB (A1BF00)
- Chlorobium phaeovibrioides (strain DSM 265 / 1930) (Prosthecochloris vibrioformis (strain DSM 265)): hisB (A4SF66)
- Chloroflexus aggregans (strain MD-66 / DSM 9485): hisB (B8G451)
- Chloroflexus aurantiacus (strain ATCC 29366 / DSM 635 / J-10-fl): hisB (A9WDZ1)
- Chloroherpeton thalassium (strain ATCC 35110 / GB-78): hisB (B3QTX2)
- Chromobacterium violaceum (strain ATCC 12472 / DSM 30191 / JCM 1249 / CCUG 213 / NBRC 12614 / NCIMB 9131 / NCTC 9757 / MK): hisB (Q7P0F3)
- Chromohalobacter israelensis (strain ATCC BAA-138 / DSM 3043 / CIP 106854 / NCIMB 13768 / 1H11) (Chromohalobacter salexigens): hisB (Q1R077)
- Citrifermentans bemidjiense (strain ATCC BAA-1014 / DSM 16622 / JCM 12645 / Bem) (Geobacter bemidjiensis): hisB (B5EDR7)
- Clavibacter michiganensis subsp. michiganensis (strain NCPPB 382): hisB (A5CSK8)
- Clavibacter sepedonicus (Clavibacter michiganensis subsp. sepedonicus): hisB (B0RHB5)
- Clostridioides difficile (strain 630) (Peptoclostridium difficile): hisB (Q18C69)
- Clostridium acetobutylicum (strain ATCC 824 / DSM 792 / JCM 1419 / IAM 19013 / LMG 5710 / NBRC 13948 / NRRL B-527 / VKM B-1787 / 2291 / W): hisB (Q97KI1)
- Clostridium beijerinckii (strain ATCC 51743 / NCIMB 8052) (Clostridium acetobutylicum): hisB (A6LT19)
- Clostridium botulinum (strain 657 / Type Ba4): hisB (C3KVX2)
- Clostridium botulinum (strain ATCC 19397 / Type A): hisB (A7FU78)
- Clostridium botulinum (strain Alaska E43 / Type E3): hisB (B2UX23)
- Clostridium botulinum (strain Hall / ATCC 3502 / NCTC 13319 / Type A): hisB (A5I242)
- Clostridium botulinum (strain Kyoto / Type A2): hisB (C1FN38)
- Clostridium botulinum (strain Langeland / NCTC 10281 / Type F): hisB (A7GDQ3)
- Clostridium botulinum (strain Okra / Type B1): hisB (B1ILA6)
- Clostridium kluyveri (strain ATCC 8527 / DSM 555 / NBRC 12016 / NCIMB 10680 / K1): hisB (A5N7Q8)
- Clostridium kluyveri (strain NBRC 12016): hisB (B9E169)
- Clostridium novyi (strain NT): hisB (A0PXP6)
- Colwellia psychrerythraea (strain 34H / ATCC BAA-681) (Vibrio psychroerythus): hisB (Q47XB6)
- Corynebacterium diphtheriae (strain ATCC 700971 / NCTC 13129 / Biotype gravis): hisB (P60884)
- Corynebacterium efficiens (strain DSM 44549 / YS-314 / AJ 12310 / JCM 11189 / NBRC 100395): hisB (Q8FNZ2)
- Corynebacterium glutamicum (strain ATCC 13032 / DSM 20300 / JCM 1318 / BCRC 11384 / CCUG 27702 / LMG 3730 / NBRC 12168 / NCIMB 10025 / NRRL B-2784 / 534): hisB (Q9KJU3)
- Corynebacterium glutamicum (strain R): hisB (A4QFG5)
- Corynebacterium jeikeium (strain K411): hisB (Q4JW57)
- Corynebacterium urealyticum (strain ATCC 43042 / DSM 7109): hisB (B1VH93)
- Cryptococcus deneoformans (strain B-3501A) (Cryptococcus neoformans var. neoformans serotype D): HIS3 (P0CO23)
- Cryptococcus deneoformans (strain JEC21 / ATCC MYA-565) (Cryptococcus neoformans var. neoformans serotype D): HIS3 (P0CO22)
- Cupriavidus metallidurans (strain ATCC 43123 / DSM 2839 / NBRC 102507 / CH34) (Ralstonia metallidurans): hisB (Q1LIA8)
- Cupriavidus necator (strain ATCC 17699 / DSM 428 / KCTC 22496 / NCIMB 10442 / H16 / Stanier 337) (Ralstonia eutropha): hisB (Q0K689)
- Cupriavidus pinatubonensis (strain JMP 134 / LMG 1197) (Cupriavidus necator (strain JMP 134)): hisB (Q46WL4)
- Cupriavidus taiwanensis (strain DSM 17343 / BCRC 17206 / CCUG 44338 / CIP 107171 / LMG 19424 / R1) (Ralstonia taiwanensis (strain LMG 19424)): hisB (B3R798)
- Cutibacterium acnes (strain DSM 16379 / KPA171202) (Propionibacterium acnes): hisB (Q6A8L3)
- Dechloromonas aromatica (strain RCB): hisB (Q47AM0)
- Dehalococcoides mccartyi (strain ATCC BAA-2100 / JCM 16839 / KCTC 5957 / BAV1): hisB (A5FR28)
- Dehalococcoides mccartyi (strain ATCC BAA-2266 / KCTC 15142 / 195) (Dehalococcoides ethenogenes (strain 195)): hisB (Q3Z880)
- Dehalococcoides mccartyi (strain CBDB1): hisB (Q3ZXL9)
- Deinococcus deserti (strain DSM 17065 / CIP 109153 / LMG 22923 / VCD115): hisB (C1D1S1)
- Deinococcus geothermalis (strain DSM 11300 / CIP 105573 / AG-3a): hisB (Q1IZQ5)
- Deinococcus radiodurans (strain ATCC 13939 / DSM 20539 / JCM 16871 / CCUG 27074 / LMG 4051 / NBRC 15346 / NCIMB 9279 / VKM B-1422 / R1): hisB (Q9RX91)
- Desulfitobacterium hafniense (strain Y51): hisB (Q24QJ2)
- Desulforamulus reducens (strain ATCC BAA-1160 / DSM 100696 / MI-1) (Desulfotomaculum reducens): hisB (A4J710)
- Desulforudis audaxviator (strain MP104C): hisB (B1I559)
- Desulfosudis oleivorans (strain DSM 6200 / JCM 39069 / Hxd3) (Desulfococcus oleovorans): hisB (A8ZUC7)
- Desulfotalea psychrophila (strain LSv54 / DSM 12343): hisB (Q6ANL7)
- Dictyoglomus thermophilum (strain ATCC 35947 / DSM 3960 / H-6-12): hisB (B5YE87)
- Dictyoglomus turgidum (strain DSM 6724 / Z-1310): hisB (B8E2C5)
- Dinoroseobacter shibae (strain DSM 16493 / NCIMB 14021 / DFL 12): hisB (A8LQZ6)
- Ectopseudomonas mendocina (strain ymp) (Pseudomonas mendocina): hisB (A4Y087)
- Endomicrobium trichonymphae: hisB (B1H0E9)
- Eremothecium gossypii (strain ATCC 10895 / CBS 109.51 / FGSC 9923 / NRRL Y-1056) (Yeast) (Ashbya gossypii): HIS3 (Q75B47)
- Erythrobacter litoralis (strain HTCC2594): hisB (Q2N8I5)
- Escherichia coli (strain K12): hisB (P06987)
- Escherichia coli O157:H7: hisB (Q9S5G5)
- Escherichia coli O6:H1 (strain CFT073 / ATCC 700928 / UPEC): hisB (Q8FG50)
- Exiguobacterium sp. (strain ATCC BAA-1283 / AT1b): hisB (C4L173)
- Frankia casuarinae (strain DSM 45818 / CECT 9043 / HFP020203 / CcI3): hisB (Q2J8L0)
- Geobacillus kaustophilus (strain HTA426): hisB (Q5KVC7)
- Geobacillus sp. (strain WCH70): hisB (C5D7P1)
- Geobacillus thermodenitrificans (strain NG80-2): hisB (A4ISR5)
- Geobacter metallireducens (strain ATCC 53774 / DSM 7210 / GS-15): hisB (Q39YP5)
- Geobacter sp. (strain M21): hisB (C6E7F7)
- Geobacter sulfurreducens (strain ATCC 51573 / DSM 12127 / PCA): hisB (P60885)
- Geotalea daltonii (strain DSM 22248 / JCM 15807 / FRC-32) (Geobacter daltonii): hisB (B9M0L7)
- Geotalea uraniireducens (strain Rf4) (Geobacter uraniireducens): hisB (A5G8T2)
- Gloeobacter violaceus (strain ATCC 29082 / PCC 7421): hisB (Q7NMJ6)
- Gluconacetobacter diazotrophicus (strain ATCC 49037 / DSM 5601 / CCUG 37298 / CIP 103539 / LMG 7603 / PAl5): hisB (A9GZY1)
- Gluconobacter oxydans (strain 621H) (Gluconobacter suboxydans): hisB (Q5FTN7)
- Granulibacter bethesdensis (strain ATCC BAA-1260 / CGDNIH1): hisB (Q0BPW9)
- Haemophilus influenzae (strain 86-028NP): hisB (Q4QN72)
- Haemophilus influenzae (strain ATCC 51907 / DSM 11121 / KW20 / Rd): hisB (P44327)
- Haemophilus influenzae (strain PittEE): hisB (A5UA18)
- Haemophilus influenzae (strain PittGG): hisB (A5UGY3)
- Hahella chejuensis (strain KCTC 2396): hisB (Q2SMB5)
- Halalkalibacterium halodurans (strain ATCC BAA-125 / DSM 18197 / FERM 7344 / JCM 9153 / C-125) (Bacillus halodurans): hisB (Q9K6Z3)
- Haloarcula marismortui (strain ATCC 43049 / DSM 3752 / JCM 8966 / VKM B-1809) (Halobacterium marismortui): hisB (Q5UZF0)
- Halobacterium salinarum (strain ATCC 29341 / DSM 671 / R1): hisB (B0R7J1)
- Halobacterium salinarum (strain ATCC 700922 / JCM 11081 / NRC-1) (Halobacterium halobium): hisB (Q9HN13)
- Haloquadratum walsbyi (strain DSM 16790 / HBSQ001): hisB (Q18DL1)
- Halorhodospira halophila (strain DSM 244 / SL1) (Ectothiorhodospira halophila (strain DSM 244 / SL1)): hisB (A1WW08)
- Helicobacter hepaticus (strain ATCC 51449 / 3B1): hisB (Q7VGJ6)
- Heliobacterium modesticaldum (strain ATCC 51547 / Ice1): hisB (B0TDN0)
- Herminiimonas arsenicoxydans: hisB (A4G9I9)
- Hydrogenobaculum sp. (strain Y04AAS1): hisB (B4U7F2)
- Hydrogenovibrio crunogenus (strain DSM 25203 / XCL-2) (Thiomicrospira crunogena): hisB (Q31E67)
- Hyphomonas neptunium (strain ATCC 15444): hisB (Q0C636)
- Jannaschia sp. (strain CCS1): hisB (Q28NK7)
- Janthinobacterium sp. (strain Marseille) (Minibacterium massiliensis): hisB (A6T379)
- Kineococcus radiotolerans (strain ATCC BAA-149 / DSM 14245 / SRS30216): hisB (A6WCV0)
- Klebsiella pneumoniae subsp. pneumoniae (strain ATCC 700721 / MGH 78578): hisB (A6TBC5)
- Kluyveromyces lactis (strain ATCC 8585 / CBS 2359 / DSM 70799 / NBRC 1267 / NRRL Y-1140 / WM37) (Yeast) (Candida sphaerica): HIS3 (Q6CLR6)
- Kluyveromyces marxianus (Yeast) (Candida kefyr): HIS3 (Q6JV40)
- Komagataella pastoris (Yeast) (Pichia pastoris): HIS3 (Q92447)
- Koribacter versatilis (strain Ellin345): hisB (Q1IKB4)
- Lachancea kluyveri (strain ATCC 58438 / CBS 3082 / BCRC 21498 / NBRC 1685 / JCM 7257 / NCYC 543 / NRRL Y-12651) (Yeast) (Saccharomyces kluyveri): HIS3 (Q02986)
- Lachnoclostridium phytofermentans (strain ATCC 700394 / DSM 18823 / ISDg) (Clostridium phytofermentans): hisB (A9KNX4)
- Lacticaseibacillus casei (strain BL23) (Lactobacillus casei): hisB (B3WED4)
- Lacticaseibacillus paracasei (strain ATCC 334 / BCRC 17002 / CCUG 31169 / CIP 107868 / KCTC 3260 / NRRL B-441) (Lactobacillus paracasei): hisB (Q039B2)
- Lactiplantibacillus plantarum (strain ATCC BAA-793 / NCIMB 8826 / WCFS1) (Lactobacillus plantarum): hisB (Q88UE0)
- Lactococcus lactis subsp. cremoris (strain MG1363): hisB (A2RKS1)
- Lactococcus lactis subsp. cremoris (strain SK11): hisB (Q02YW7)
- Lactococcus lactis subsp. lactis (strain IL1403) (Streptococcus lactis): hisB (Q02134)
- Laribacter hongkongensis (strain HLHK9): hisB (C1DAK1)
- Legionella pneumophila (strain Lens): hisB (Q5WX93)
- Legionella pneumophila (strain Paris): hisB (Q5X5X1)
- Legionella pneumophila subsp. pneumophila (strain Philadelphia 1 / ATCC 33152 / DSM 7513): hisB (Q5ZW89)
- Leifsonia xyli subsp. xyli (strain CTCB07): hisB (Q6AE13)
- Leptospira biflexa serovar Patoc (strain Patoc 1 / ATCC 23582 / Paris): hisB (B0SLU7)
- Leptospira biflexa serovar Patoc (strain Patoc 1 / Ames): hisB (B0SDS4)
- Leptospira borgpetersenii serovar Hardjo-bovis (strain JB197): hisB (Q04W74)
- Leptospira borgpetersenii serovar Hardjo-bovis (strain L550): hisB (Q056S6)
- Leptospira interrogans serogroup Icterohaemorrhagiae serovar Lai (strain 56601): hisB (Q8F9R6)
- Leptospira interrogans serogroup Icterohaemorrhagiae serovar copenhageni (strain Fiocruz L1-130): hisB (P61660)
- Leuconostoc mesenteroides subsp. mesenteroides (strain ATCC 8293 / DSM 20343 / BCRC 11652 / CCM 1803 / JCM 6124 / NCDO 523 / NBRC 100496 / NCIMB 8023 / NCTC 12954 / NRRL B-1118 / 37Y): hisB (Q03VX7)
- Limosilactobacillus fermentum (strain NBRC 3956 / LMG 18251) (Lactobacillus fermentum): hisB (B2GBR2)
- Listeria innocua serovar 6a (strain ATCC BAA-680 / CLIP 11262): hisB (Q92E85)
- Listeria monocytogenes serotype 4a (strain HCC23): hisB (B8DA59)
- Listeria monocytogenes serotype 4b (strain CLIP80459): hisB (C1L0J5)
- Listeria monocytogenes serotype 4b (strain F2365): hisB (Q722Y4)
- Listeria monocytogenes serovar 1/2a (strain ATCC BAA-679 / EGD-e): hisB (Q8Y9G2)
- Listeria welshimeri serovar 6b (strain ATCC 35897 / DSM 20650 / CCUG 15529 / CIP 8149 / NCTC 11857 / SLCC 5334 / V8): hisB (A0AG18)
- Magnetococcus marinus (strain ATCC BAA-1437 / JCM 17883 / MC-1): hisB (A0LBT6)
- Mannheimia succiniciproducens (strain KCTC 0769BP / MBEL55E): hisB (Q65RB3)
- Maridesulfovibrio salexigens (strain ATCC 14822 / DSM 2638 / NCIMB 8403 / VKM B-1763) (Desulfovibrio salexigens): hisB (C6BSE1)
- Marinobacter nauticus (strain ATCC 700491 / DSM 11845 / VT8) (Marinobacter aquaeolei): hisB (A1U5H8)
- Marinomonas sp. (strain MWYL1): hisB (A6VTA8)
- Maudiozyma humilis (Sour dough yeast) (Kazachstania humilis): HIS3 (H9C4A4)
- Mesorhizobium japonicum (strain LMG 29417 / CECT 9101 / MAFF 303099) (Mesorhizobium loti (strain MAFF 303099)): hisB (Q98CT7)
- Metallosphaera sedula (strain ATCC 51363 / DSM 5348 / JCM 9185 / NBRC 15509 / TH2): hisB (A4YI33)

This is EC 4.2.1.19, imidazoleglycerol-phosphate dehydratase.
Class: Lyases (EC 4.-.-.-) > Carbon-oxygen lyases (EC 4.2.-.-) > Hydro-lyases (EC 4.2.1.-) (part 1 of 2)
